Pathway figure: Comprehensive Review on Beneficial Effects of Catechins on Secondary Mitochondrial Diseases
Paper: A Comprehensive Review on Beneficial Effects of Catechins on Secondary Mitochondrial Diseases. Baoyi Chen, et al. Int J Mol Sci. 2022 Oct;23(19):11569. PMC9569714, F6

Caption: Possible model of catechin stimulates mitochondrial biogenesis and downregulates the Warburg effect, reprinted/adapted with permission from Ref. []. 2015, Shay, J. et al. Epicatechin may stimulate mitochondrial respiration and biogenesis, and repress the Warburg effect. At the cell signal transduction pathway level, epicatechin can also inhibit extracellular signal-regulated kinase (Erk) signaling. Through Erk and/or other signaling pathways, epicatechin can activate mitochondrial OXPHOS, which intervenes with the Warburg metabolism. Additionally, through repressing signaling pathways (such as nuclear factor kappa beta (NF-κB), protein kinase B (Akt), and histone acetyltransferases (HATs)), epicatechin can induce apoptosis in the cancer cells.
